MNXR159872: Short O-antigen polysaccharide consisting of 15 repeat units group O:21 to lipopolysaccharide ligase

Reaction: Extracellular lipopolysaccharide group O:21 with a short O antigen polysaccharide (MNXM1092097) + undecaprenyl diphosphate (MNXM1364680) = Periplasmic O antigen group O:21 polysaccharide with a short chain length (15 repeat units) (MNXM1092305) + Core oligosaccharide lipid A (MNXM47647)
Not balanced or not checked.
Compounds:
- Extracellular lipopolysaccharide group O:21 with a short O antigen polysaccharide (MNXM1092097; biggM:LPS21_ST)
- undecaprenyl diphosphate (MNXM1364680; chebi:53042), C55H92O7P2, charge 0, SMILES CC(C)=CCCC(C)=CCCC(C)=CCCC(C)=CCCC(C)=CCCC(C)=CCCC(C)=CCCC(C)=CCCC(C)=CCCC(C)=CCCC(C)=CCOP(=O)(O)OP(=O)(O)O
- Periplasmic O antigen group O:21 polysaccharide with a short chain length (15 repeat units) (MNXM1092305; biggM:OA21_ST)
- Core oligosaccharide lipid A (MNXM47647; biggM:colipa), C176H307N2O100P4, charge -7, SMILES CCCCCCCCCCCCCC(=O)OC(CCCCCCCCCCC)CC(=O)OC1C(NC(=O)CC(CCCCCCCCCCC)OC(=O)CCCCCCCCCCC)C(OCC2OC(OP(=O)([O-])O)C(NC(=O)CC(O)CCCCCCCCCCC)C(OC(=O)CC(O)CCCCCCCCCCC)C2O)OC(COC2(C(=O)[O-])CC(OC3(C(=O)[O-])CC(OC4(C(=O)[O-])CC(O)C(O)C(C(O)CO)O4)C(OC4OC(C)C(O)C(O)C4O)C(C(O)CO)O3)C(OC3OC(C(O)CO)C(OP(=O)([O-])O)C(OC4OC(C(O)COC5OC(C(O)CO)C(O)C(O)C5O)C(OP(=O)([O-])O)C(OC5OC(COC6OC(CO)C(O)C(O)C6O)C(O)C(OC6OC(CO)C(O)C(O)C6OC6OC(COC7OC(C(O)CO)C(O)C(O)C7O)C(O)C(O)C6O)C5O)C4O)C3O)C(C(O)CO)O2)C1OP(=O)([O-])O

The same reaction in each source database:
- BiGG OA21LST (Short O-antigen polysaccharide consisting of 15 repeat units group O:21 to lipopolysaccharide ligase): H+ + Undecaprenyl diphosphate + Extracellular lipopolysaccharide group O:21 with a short O antigen polysaccharide = Core oligosaccharide lipid A + Periplasmic O antigen group O:21 polysaccharide with a short chain length (15 repeat units)
